Mononuclear leukocytes
Organism: Homo sapiens
Source: UniProt tissue, tissue

Members (3):
1. CLEC12A, RAP2C, RASGRP4